Oxysterol-binding protein homolog 2 (OSH2, YDL019C, UniProt Q12451)

Organism: Saccharomyces cerevisiae S288C
Location: Cell membrane; Peripheral membrane protein.
General function: Involved in protein binding
Specific function: Lipid-binding protein involved in maintenance of intracellular sterol distribution and homeostasis. Binds to phosphoinositides

Gene Ontology:
Process: lipid metabolic process; steroid metabolic process; metabolic process; primary metabolic process

References:
PMID 9169867, PMID 11408574, PMID 11238399, PMID 12727870, PMID 14562106, PMID 15173322, PMID 15023338, PMID 17287358, PMID 17563356, PMID 18407956